Pathway figure: OXPHOS-to-glycolysis metabolic transition in T cells
Paper: Metabolic modulation of immune cell function: mechanisms and therapeutic implications in cancer immunotherapy. Nina Fenouille, et al. Oncogenesis. 2026 Dec;15(1). PMC13315717, F1
Text mining of the figure suggests these Homo sapiens genes: PDK1, MTOR, IFNG, CD4

Caption: Both thymic development and peripheral antigen responses follow a conserved metabolic trajectory: quiescent DN1→DN2 thymocytes and naïve T cells rely on mitochondrial oxidative phosphorylation (OXPHOS), proliferating DN3→DP thymocytes and antigen-activated T cells shift to glycolysis, and their return to OXPHOS marks CD4/CD8 selection, thymic egress, or memory T cell formation. These transitions are coupled to the rewiring of key signaling and metabolic pathways (red rectangles). PPP pentose phosphate pathway, FAO fatty acid oxidation
